Possible Homo sapiens genes, matched automatically to the figure's text: IHH, DHH, SHH, PTCH1, SMO, SUFU
Possible Mus musculus genes, matched automatically to the figure's text: Ihh, Dhh, Shh, Ptch1, Smo, Sufu

Caption: Therapeutic Options to Block the Activation of Hedgehog Signaling Pathway.
Paper: The Role of Hedgehog Pathway in Female Cancers. Natalia Garcia, et al. J Cancer Sci Clin Ther. ;4(4):487-498. PMC7654982, F3
Pathway figure: Therapeutic Options to Block the Activation of Hedgehog Signaling Pathway
